Left side:
- 17beta-hydroxy-3,19-dioxo-5alpha-androstanone [19-oxo-5α-dihydrotestosterone]: CHEBI:137032; formula C19H28O3, charge 0; SMILES C[C@]12CC[C@H]3[C@@H](CC[C@H]4CC(=O)CC[C@@]43C=O)[C@@H]1CC[C@@H]2O
- reduced [NADPH--hemoprotein reductase]: GENERIC:11964; reactive part FMNH2 (CHEBI:57618)
- O2 [dioxygen]: CHEBI:15379; formula O2, charge 0; SMILES O=O
Right side:
- 17beta-hydroxy-3-oxo-19-nor-5alpha-androst-1-ene [17β-hydroxy-5α-estr-1(10)-en-3-one]: CHEBI:137110; formula C18H26O2, charge 0; SMILES C[C@]12CC[C@@H]3C4=CCC(=O)C[C@@H]4CC[C@H]3[C@@H]1CC[C@@H]2O
- formate: CHEBI:15740; formula CHO2, charge -1; SMILES O=C[O-]
- oxidized [NADPH--hemoprotein reductase]: GENERIC:11965; reactive part FMN (CHEBI:58210)
- H2O [water]: CHEBI:15377; formula H2O, charge 0; SMILES O
- 2 x H(+) [hydron]: CHEBI:15378; formula H, charge 1; SMILES [H+]
Reaction SMILES (left to right): [H][C@@]12CC[C@]3([H])[C@]([H])(CC[C@]4(C)[C@@H](O)CC[C@@]34[H])[C@@]1(C=O)CCC(=O)C2.CC1=C(C)C=C2C(=C1)NC1=C(NC(=O)NC1=O)N2C[C@H](O)[C@H](O)[C@H](O)COP(=O)([O-])[O-].O=O>>[H][C@@]12CC[C@@]3([H])[C@]4([H])CC[C@H](O)[C@@]4(C)CC[C@]3([H])/C1=C/CC(=O)C2.[H]C(=O)[O-].CC1=C(C)C=C2C(=C1)/N=C1/C(=O)[N-]C(=O)N=C1N2C[C@H](O)[C@H](O)[C@H](O)COP(=O)([O-])[O-].[H]O[H].[H+].[H+]
Status: approved, chemically balanced.

Enzymes curated in Swiss-Prot (7 proteins, 7 organisms):
- Homo sapiens (Human): CYP19A1, Aromatase (P11511; physiological direction left-to-right; experimental; PMID:22773874)
- Bos taurus (Bovine): CYP19A1, Aromatase (P46194; physiological direction left-to-right; by similarity)
- Canis lupus familiaris (Dog) (Canis familiaris): CYP19A1, Aromatase (Q5QQX7; physiological direction left-to-right; by similarity)
- Capra hircus (Goat): CYP19A1, Aromatase (Q6YI21; physiological direction left-to-right; by similarity)
- Equus caballus (Horse): CYP19A1, Aromatase (O46512; physiological direction left-to-right; by similarity)
- Leucopleurus acutus (Atlantic white-sided dolphin) (Lagenorhynchus acutus): CYP19A1, Aromatase (Q69FB6; physiological direction left-to-right; by similarity)
- Mus musculus (Mouse): Cyp19a1, Aromatase (P28649; physiological direction left-to-right; by similarity)

Literature: PMID:22773874

These participants make up RHEA:53276: 17beta-hydroxy-3,19-dioxo-5alpha-androstanone + reduced [NADPH--hemoprotein reductase] + O2 = 17beta-hydroxy-3-oxo-19-nor-5alpha-androst-1-ene + formate + oxidized [NADPH--hemoprotein reductase] + H2O + 2 H(+)
